Pathway: coenzyme A biosynthesis
Organism: Bacteroides thetaiotaomicron (strain ATCC 29148 / DSM 2079 / JCM 5827 / CCUG 10774 / NCTC 10582 / VPI-5482 / E50)

Class: Cofactor biosynthesis

Sub-pathway: CoA from (R)-pantothenate
Step 1 of 5: Type III pantothenate kinase, gene coaX (BT_4366), UniProt Q89ZL1, EC 2.7.1.33
  (R)-pantothenate + ATP = (R)-4'-phosphopantothenate + ADP + H(+) [RHEA:16373]
  Cofactors: NH4(+), K(+)
  Location: Cytoplasm
  Evidence for the pathway: by sequence model
Step 4 of 5: Phosphopantetheine adenylyltransferase, gene coaD (BT_3034), UniProt Q8A3C0, EC 2.7.7.3
  (R)-4'-phosphopantetheine + ATP + H(+) = 3'-dephospho-CoA + diphosphate [RHEA:19801]
  Cofactors: Mg(2+)
  Location: Cytoplasm
  Evidence for the pathway: by sequence model
Step 5 of 5: Dephospho-CoA kinase, gene coaE (BT_4594), UniProt Q89YY6, EC 2.7.1.24
  3'-dephospho-CoA + ATP = ADP + CoA + H(+) [RHEA:18245]
  Location: Cytoplasm
  Function: Catalyzes the phosphorylation of the 3'-hydroxyl group of dephosphocoenzyme A to form coenzyme A.
  Evidence for the pathway: by sequence model
